Relations of Homo sapiens SLC20A1 in Comparative Toxicogenomics Database, through Pathway Commons
Pathway Commons computed the links between genes from records about chemicals. Many just mean that two genes share a chemical or a treatment in the cited papers.

SLC20A1 catalyses a step that follows the step catalysed by ALPL [PMID 15641067, 17494632, 18500657]; FGF23 [PMID 11956156, 12851820, 14988389, 15613425, 15641067, 15827108 and 8 more]; KL [PMID 15641067, 17494632, 17710231]; PHEX [PMID 15641067, 16011465, 17494632].
SLC20A1 controls expression of AKT1 [PMID 23308213].
SLC20A1 has its expression controlled by INS [PMID 28628672]; PPARA [PMID 19710929].
SLC20A1 is affected by (+)-catechin [PMID 15465739]; 17beta-estradiol [PMID 22574217, 31614463]; 2,3,7,8-tetrachlorodibenzodioxine [PMID 16611356, 16960034, 17942748, 18061397, 18691609, 18796159 and 4 more]; 2-palmitoylglycerol [PMID 37199045]; 3-isobutyl-1-methyl-7H-xanthine [PMID 28628672]; Arsenic Trioxide [PMID 15894607]; CGP 52608 [PMID 28238834]; Dasatinib [PMID 20579391]; FR900359 [PMID 37730182]; Flavonoids analog [PMID 15465739]; Lactic Acid [PMID 30851411]; Lithium [PMID 17494632]; Resveratrol [PMID 26667767]; S-(1,2-dichlorovinyl)-L-cysteine [PMID 35811015]; Vincristine [PMID 23649840]; Zinc deficiency [PMID 18593933]; acrolein [PMID 32699268]; aflatoxin B1 [PMID 22100608, 25378103, 27153756, 33354967]; all-trans-retinoic acid [PMID 15894607, 16604517, 33167477]; alpha-pinene [PMID 32699268]; azathioprine [PMID 22623647]; benzo[a]pyrene [PMID 18061397, 20064835, 20713471, 21569818, 32234424]; benzo[a]pyrene diol epoxide I [PMID 19150397, 20018196, 20382639]; beta-naphthoflavone [PMID 19737606]; bisphenol A [PMID 28628672, 30903817].
SLC20A1 is affected by butan-1-ol [PMID 29432896]; caffeine [PMID 35688186]; carcinogenic agent [PMID 22269147]; chloropicrin [PMID 26352163]; cisplatin [PMID 19561079]; cobalt dichloride [PMID 19376846]; copper(II) sulfate [PMID 19549813]; coumarin [PMID 35688186]; cyclosporin A [PMID 19770486, 24907557, 25562108, 27989131]; cylindrospermopsin [PMID 24921660]; dexamethasone [PMID 28628672]; doxorubicin [PMID 29803840]; formaldehyde [PMID 20655997]; hydrogen peroxide [PMID 20044591]; indometacin [PMID 28628672]; leflunomide [PMID 24136188, 28988120]; lipopolysaccharide [PMID 26667767, 35811015]; lithium chloride [PMID 15711924]; menadione [PMID 20044591]; methyl methanesulfonate [PMID 23649840]; methylmercury chloride [PMID 23179753, 27188386, 28001369]; methylparaben [PMID 31745603]; nickel atom [PMID 24768652]; ozone [PMID 32699268, 35430440]; paracetamol [PMID 21420995, 33387578].
SLC20A1 is affected by phenobarbital [PMID 19159669]; phosphate [PMID 23308213]; phosphonoformic acid [PMID 15641067, 23308213]; pirinixic acid [PMID 19710929]; polyphenol [PMID 15465739]; quercetin [PMID 21632981]; sarin [PMID 19522546]; silicon dioxide [PMID 25895662]; sodium atom [PMID 17494632]; sodium dodecyl sulfate [PMID 31734321]; sulforaphane [PMID 31838189]; sunitinib [PMID 31533062]; temozolomide [PMID 31758290]; thapsigargin [PMID 29453283]; tris(2-butoxyethyl) phosphate [PMID 29024780]; urethane [PMID 28818685]; valproic acid [PMID 23179753, 28001369, 29154799]; volatile organic compound [PMID 32699268]; zidovudine [PMID 24292225].
SLC20A1 is in a complex with RORA.